A KEGG ortholog group

This ortholog is endosulfine family protein.
KEGG ortholog K27491
Symbol: ENSA, ARPP19

## Genes in model organisms
Homo sapiens (human): ARPP19, ENSA
Mus musculus (house mouse): Ensa, Arpp19
Drosophila melanogaster (fruit fly): endos
Caenorhabditis elegans (nematode): ensa-1
